Phosphatidylinositol-4,5-bisphosphate (cpd12582) in ModelSEED biochemistry

formula C11H14O19P3R2, charge -5, mass 547.0; SMILES *C(=O)OC[C@H](COP(=O)([O-])O[C@@H]1[C@H](O)[C@H](O)[C@@H](OP(=O)([O-])[O-])[C@H](OP(=O)([O-])[O-])[C@H]1O)OC(*)=O

Synonyms: 1,2-Diacyl-sn-glycero-3-phospho-(1'-myo-inositol-4',5'-bisphosphate); 1-Phosphatidyl-1D-myo-inositol 4,5-bisphosphate; 1-Phosphatidyl-D-myo-inositol 4,5-bisphosphate; 1-Phosphatidyl-D-myo-inositol 4,5-bisphosphate, yeast-specific; 2,3-bis(alkanoyloxy)propyl (1R,2R,3S,4R,5R,6S)-2,3,6-trihydroxy-4,5-bis(phosphonatooxy)cyclohexyl phosphate; Phosphatidyl-myo-inositol 4,5-bisphosphate; a 1,2-diacyl-sn-glycero-3-phospho-(1D-myo-inositol-4,5-bisphosphate)

KEGG C04637; ChEBI 58456; BiGG ptd145bp_SC

Formed in:
- ATP + Phosphatidylinositol 4-phosphate <=> ADP + H+ + Phosphatidylinositol-4,5-bisphosphate (rxn06389, EC 2.7.1.68)
- H2O + Phosphatidylinositol-3,4,5-trisphosphate <=> Phosphate + Phosphatidylinositol-4,5-bisphosphate (rxn06716, EC 3.1.3.67)
- ATP + 1-Phosphatidyl-1D-myo-inositol 5-phosphate <=> ADP + H+ + Phosphatidylinositol-4,5-bisphosphate (rxn06977, EC 2.7.1.149)
- ATP + 0.01 phosphatidyl-1D-myo-4-inositol, yeast specific <=> ADP + 0.01 Phosphatidylinositol-4,5-bisphosphate (rxn09539)
- Phosphatidylinositol-4,5-bisphosphate [inside] <=> Phosphatidylinositol-4,5-bisphosphate [outside] (rxn32948)
Consumed in:
- H2O + Phosphatidylinositol-4,5-bisphosphate <=> H+ + Ins(1,4,5)P3 + 1,2-Diacyl-sn-glycerol (rxn06378, EC 3.1.4.11)
- H2O + Phosphatidylinositol-4,5-bisphosphate <=> Phosphate + Phosphatidylinositol 4-phosphate (rxn06682, EC 3.1.3.36)
- ATP + Phosphatidylinositol-4,5-bisphosphate <=> ADP + H+ + Phosphatidylinositol-3,4,5-trisphosphate (rxn06721, EC 2.7.1.153)
- H2O + 0.01 Phosphatidylinositol-4,5-bisphosphate <=> Ins(1,4,5)P3 + 0.01 1,2-Diacylglycerol, yeast-specific (rxn09540)
- H2O + 0.01 Phosphatidylinositol-4,5-bisphosphate <=> Phosphate + 0.01 phosphatidyl-1D-myo-4-inositol, yeast specific (rxn13380)
- H2O + Phosphatidylinositol-4,5-bisphosphate <=> Phosphate + 1-Phosphatidyl-1D-myo-inositol 5-phosphate (rxn14353, EC 3.1.3.78)
- H2O + Phosphatidylinositol-4,5-bisphosphate <=> Ins(1,4,5)P3 + 12dgr_BS (rxn30185)
- H2O + Phosphatidylinositol-4,5-bisphosphate <=> H+ + Ins(1,4,5)P3 + 1,2-Diacyl-sn-glycerol (rxn39400)
- H2O + Phosphatidylinositol-4,5-bisphosphate <=> H+ + Ins(1,4,5)P3 + a 1,2-diacyl-sn-glycerol (rxn50149)